Carbon fixation in photosynthetic organisms and Pentose and glucuronate interconversions and Pentose phosphate pathway in Kluyveromyces lactis NRRL Y-1140
Subsystem of OptFlux repository model iOD907, a genome-scale metabolic model of Kluyveromyces lactis NRRL Y-1140. It holds 1 reaction and 1 gene.

1. R01529 C3 (D-Ribulose5-phosphate<=>D-Xylulose5-phosphate) (00634), EC 5.1.3.1
   C00199_D-Ribulose 5-phosphate_C5H11O8P ⇌ C00231_D-Xylulose 5-phosphate_C5H11O8P  (cytoplasmic)
   Genes: RPE1_KLULA_KLLA0E15071g
   KEGG R01529